iCstr1116FB23 (BioModels MODEL2304270004): One carbon pool by folate
Organism: Corynebacterium striatum
15 reactions and 13 genes.

reaction | equation | compartment | EC | gene rule | PMID
Aminomethyltransferase | 5-Formyltetrahydrofolate + H+ → H2O + 5,10-Methenyltetrahydrofolate | default | 2.1.2.10 | I6I73_11430 | -
Methenyltetrahydrofolate cyclohydrolase | H2O + 5,10-Methenyltetrahydrofolate ⇌ 10-Formyltetrahydrofolate + H+ | default | 1.5.1.15, 3.5.4.9 | I6I73_01405 or I6I73_05095 | -
Phosphoribosylaminoimidazolecarboxamide formyltransferase | 10-Formyltetrahydrofolate + 5-Amino-1-(5-Phospho-D-ribosyl)imidazole-4-carboxamide ⇌ 5-Formamido-1-(5-phospho-D-ribosyl)imidazole-4-carboxamide + 5,6,7,8-Tetrahydrofolate | default | 2.1.2.3 | I6I73_03670 | -
Dihydrofolate reductase | 7,8-Dihydrofolate + H+ + Nicotinamide adenine dinucleotide phosphate - reduced ⇌ Nicotinamide adenine dinucleotide phosphate + 5,6,7,8-Tetrahydrofolate | default | 1.5.1.3 | - | -
Formate-tetrahydrofolate ligase | ATP + Formate + 5,6,7,8-Tetrahydrofolate → 10-Formyltetrahydrofolate + ADP + Phosphate | default | 6.3.4.3 | I6I73_01405 | -
Phosphoribosylglycinamide formyltransferase | 10-Formyltetrahydrofolate + N1-(5-Phospho-D-ribosyl)glycinamide ⇌ N2-Formyl-N1-(5-phospho-D-ribosyl)glycinamide + H+ + 5,6,7,8-Tetrahydrofolate | default | 2.1.2.2 | I6I73_09230 or I6I73_03675 | -
Glycine cleavage complex | S Aminomethyldihydrolipoylprotein CH6NS2X + 5,6,7,8-Tetrahydrofolate → Dihydrolipolprotein H2S2X + 5,10-Methylenetetrahydrofolate + Ammonium | default | 2.1.2.10 | I6I73_11430 or (I6I73_11425 and I6I73_11430) | -
Glycine hydroxymethyltransferase, reversible | L-Serine + 5,6,7,8-Tetrahydrofolate ⇌ Glycine + H2O + 5,10-Methylenetetrahydrofolate | default | 2.1.2.1 | I6I73_03085 | -
Methylenetetrahydrofolate dehydrogenase (NADP) | 5,10-Methylenetetrahydrofolate + Nicotinamide adenine dinucleotide phosphate ⇌ 5,10-Methenyltetrahydrofolate + Nicotinamide adenine dinucleotide phosphate - reduced | default | 1.5.1.5 | I6I73_05095 | -
5,10-methylenetetrahydrofolate reductase (NADH) | H+ + 5,10-Methylenetetrahydrofolate + Nicotinamide adenine dinucleotide - reduced → 5-Methyltetrahydrofolate + Nicotinamide adenine dinucleotide | default | 1.5.1.20 | I6I73_07725 | -
Methionine synthase | 5-Methyltetrahydrofolate + L-Homocysteine → L-Methionine + 5,6,7,8-Tetrahydrofolate | default | 2.1.1.13 | I6I73_07720 | -
5 10 methylenetetrahydrofolatereductase  NADPH | H+ + 5,10-Methylenetetrahydrofolate + Nicotinamide adenine dinucleotide phosphate - reduced → 5-Methyltetrahydrofolate + Nicotinamide adenine dinucleotide phosphate | default | 1.5.1.20 | I6I73_07725 | -
Thymidylate synthase | DUMP + 5,10-Methylenetetrahydrofolate → 7,8-Dihydrofolate + DTMP | default | 2.1.1.45 | I6I73_03755 | -
Thymidylate synthase (FAD dependent) | DUMP + H+ + 5,10-Methylenetetrahydrofolate + Nicotinamide adenine dinucleotide phosphate - reduced → DTMP + Nicotinamide adenine dinucleotide phosphate + 5,6,7,8-Tetrahydrofolate | default | 2.1.1.148 | I6I73_00005 | -
5 formethyltetrahydrofolate cyclo ligase | 5-Formyltetrahydrofolate + ATP → ADP + 5,10-Methenyltetrahydrofolate + Phosphate | default | 6.3.3.2 | I6I73_03555 | -

Genes: I6I73_03670, I6I73_11430, I6I73_03555, I6I73_01405, I6I73_09230, I6I73_03675, I6I73_11425, I6I73_03085, I6I73_07720, I6I73_05095, I6I73_07725, I6I73_03755, I6I73_00005